Organism: Homo sapiens
Source: miRTarBase
Content: experimentally tested microRNA to target interactions; genes are those of the organism named

Repressed targets with strong evidence (1):
- CDKN1A (cyclin dependent kinase inhibitor 1A): qRT-PCR, Luciferase reporter assay, Western blot; PMID 20190813

Weak evidence from HITS-CLIP, PMID 19536157 (3):
- AGPAT4 (1-acylglycerol-3-phosphate O-acyltransferase 4)
- PTPRT (protein tyrosine phosphatase receptor type T)
- YTHDC1 (YTH N6-methyladenosine RNA binding protein C1)

Weak evidence from HITS-CLIP, PMID 23313552 (3):
EEIG2, DHODH, STX16

Weak evidence from HITS-CLIP, PMID 23824327 (7):
SPN ZC3H12B UEVLD HSPA12B GALNT2 OMA1 PRKX

Weak evidence from HITS-CLIP, PMID 24906430 (1):
- PIWIL2 (piwi like RNA-mediated gene silencing 2)

Weak evidence from HITS-CLIP, PMID 28735896 (1):
APLN

Weak evidence from PAR-CLIP, HITS-CLIP, PMID 21572407 (1):
OIP5

Weak evidence from PAR-CLIP, PMID 20371350 (3):
NSA2, POU2F1, F2R

Weak evidence from PAR-CLIP, PMID 21572407 (3):
- SYNM (synemin)
- BARHL2 (BarH like homeobox 2)
- RORA (RAR related orphan receptor A)

Weak evidence from PAR-CLIP, PMID 22012620 (6):
AREL1 CLOCK MYO3A PRKAR1A SAR1B SMC1A

Weak evidence from PAR-CLIP, PMID 22100165 (6):
CHML, COX15, EVX2, FLT1, LMBRD2, ZNF75A

Weak evidence from PAR-CLIP, PMID 22291592 (1):
SLC12A7

Weak evidence from PAR-CLIP, PMID 23446348 (2):
AFF1 MKI67

Weak evidence from PAR-CLIP, PMID 23592263 (3):
WAC, THY1, CDKN1B

Weak evidence from PAR-CLIP, PMID 24398324 (2):
TLK1, GIGYF1

Weak evidence from PAR-CLIP, PMID 26701625 (5):
PIGO, APLP2, GLIS2, ZNF726, ADD1

Weak evidence from PAR-CLIP, PMID 27292025 (5):
- ADAM22 (ADAM metallopeptidase domain 22)
- ESCO2 (establishment of sister chromatid cohesion N-acetyltransferase 2)
- F2RL2 (coagulation factor II thrombin receptor like 2)
- PCF11 (PCF11 cleavage and polyadenylation factor subunit)
- TMEM169 (transmembrane protein 169)

microRNA: hsa-miR-515-3p
